Organism: Escherichia coli K-12 MG1655
Source: RegulonDB 14.5
Location: 519733-522830, forward strand
Promoter sequences: the transcription start is the capital letter

Genes in order:
1. ybbA (b0495): putative ABC transporter ATP-binding protein YbbA
2. ybbP (b0496): putative ABC transporter membrane subunit YbbP

Transcription units:
- ybbA, ybbP. Weak evidence.

Operon: ybbAP
